Mineral and bone disorders in chronic kidney disease (CKD)
Role of the Wnt/β-Catenin Pathway in Renal Osteodystrophy. Sarah-Kim Bisson, et al. Int J Endocrinol. 2018;2018:5893514. PMC5901476, F1

Mineral and bone disorders in chronic kidney disease (CKD). Elevated phosphorus (P), low calcium (Ca), and 1,25 (OH)2D (vitD) stimulate parathyroid hormone (PTH) production by the parathyroid glands, which leads to increased bone turnover and P excretion by the kidneys. High PTH and P also seem to either directly or indirectly stimulate fibroblast growth factor 23 (FGF23) production by osteoblasts and osteocytes, though this seems at least partly mediated by an upregulation of vitD by high PTH, which in turn activates FGF23 production. While FGF23 stimulates P excretion, it further suppresses vitD production. Suppression of PTH levels may arise from Ca and vitD supplements or treatment with calcimimetics in CKD. Suppressed PTH levels will lead to decreased bone turnover.

Candidate Homo sapiens genes, from OCR of the figure and alias matching: PTH, FGF23, DKK1
